MNXR202330: reaction in the MetaNetX namespace

Reaction: NADH + H(+) + 10-oxo-(12Z)-octadecenoate = (10S)-hydroxy-(12Z)-octadecenoate + NAD(+)
Mass and charge balanced.
Compounds:
- NADH (MNXM10; chebi:57945), C21H27N7O14P2, charge -2, SMILES NC(=O)C1=CN([C@@H]2O[C@H](COP(=O)([O-])OP(=O)([O-])OC[C@H]3O[C@@H](N4C=NC5=C4N=CN=C5N)[C@H](O)[C@@H]3O)[C@@H](O)[C@H]2O)C=CC1
- H(+) (MNXM1; mnx:PROTON), H, charge 1, SMILES [H+]
- 10-oxo-(12Z)-octadecenoate (MNXM33063; chebi:194435), C18H31O3, charge -1, SMILES CCCCC/C=C\CC(=O)CCCCCCCCC(=O)[O-]
- (10S)-hydroxy-(12Z)-octadecenoate (MNXM815692; chebi:194434), C18H33O3, charge -1, SMILES CCCCC/C=C\C[C@@H](O)CCCCCCCCC(=O)[O-]
- NAD(+) (MNXM8; chebi:57540), C21H26N7O14P2, charge -1, SMILES NC(=O)C1=CC=C[N+]([C@@H]2O[C@H](COP(=O)([O-])OP(=O)([O-])OC[C@H]3O[C@@H](N4C=NC5=C4N=CN=C5N)[C@H](O)[C@@H]3O)[C@@H](O)[C@H]2O)=C1

The same reaction in each source database:
- Rhea 75731: (10S)-hydroxy-(12Z)-octadecenoate + NAD(+) = 10-oxo-(12Z)-octadecenoate + NADH + H(+)
